Category: Nucleoplasm;Vesicles
Organism: Homo sapiens
Source: HPA subcellular, additional location

Members (42):
1. AASS, ADRA1A, ALDH3A1, ANAPC7, C10orf62, C9orf153, CA13, CFAP73, CKS1B, CKS2, CMKLR2, CNTNAP5, CYP2U1, DIPK1B, EPN1, FAM219A, FGFR2, FOXF2, IL13RA2, KPTN, LAS2, LRWD1, MED14, MTPAP, NCAPH, NOL12, NYNRIN, OSTM1, PCDH10, PEA15, PRODH, PRR9, RCHY1, RNF121, ROPN1L, SCAMP1, SEMA4B, SHROOM4, TBC1D22A, TRA2A, XK, ZNF511